Organism: Homo sapiens
Source: CancerGeneCensus, tumour types somatic

Members (2):
1. KDM5C, SETD2

Category: clear cell renal carcinoma